Candidate Homo sapiens genes, from OCR of the figure and alias matching: ICAM1, GALR2, NPFF, NTSR1, NPY1R, TAB1, MAL, CCR9, MYD88, NTSR2, TLR4, TRAF6, TRAK1, TRAK2, UBC, IRAK4

Caption: Top ranking gene network by gScore from the gene list uploaded from the NRI versus control analysis. The pathway is highly enriched with fragments of canonical pathways and shows a gene‐network centered on the NF‐κB gene complex. NF‐κB is modulated directly by CREB suggesting an association with mechanisms involved in modulating inflammatory response. [Color figure can be viewed at wileyonlinelibrary.com].
Paper: Highly polygenic architecture of antidepressant treatment response: Comparative analysis of SSRI and NRI treatment in an animal model of depression. Karim Malki, et al. Am J Med Genet B Neuropsychiatr Genet. 2017 Apr;174(3):235-250. PMC5434854, F2
Pathway figure: Top ranking gene network by gScore from the gene list uploaded from the NRI versus control analysis
